# The Coronaviral Double Membrane Pore Complex (CoV-DMPC) Family (TC 1.A.120)

Transporter Classification Database family. Class 1: Channels/Pores; subclass 1.A: α-Type Channels.

The Coronaviral Double Membrane Pore Complex (CoV-DMPC) Family

Coronaviral RNA is replicated in double membrane vesicles (DMVs) by the replicatioin organelle (RO), but the RNA must exit the DMV and enter the cytoplasm in order to be translated into protein. Only the +RNA strand and the mRNAs need to be exported. There appears to be a molecular pore complex that spans both membranes of the DMV Wolff et al. 2020). The pore has an internal diameter of about 260 nm (based on cryo EM) and therefore can probably accomodate both ssRNA and dsRNA. It is crown-shaped with the crown projecting into the cytoplasm where it probably interacts with nsp4 and the viral nucleocapsid (N) protein. The virus encodes three integral membrane proteins, nsp3, nsp4 and nsp6. nsp3 is large with 2309 aas and a size of about 222 kDas. Although it has several (up to 6) regions that are hydrophobic enough to span the membrane, Wolff et al. 2020 claim that it has 2 TMSs; still to span two membranes, it may need 4 TMSs. nsp3 is known to interact with nsp4, and this interaction drives membrane pairing and determines DNV biogenesis and morphology. nsp4 is 56 kDa in size and has 4 putative TMSs; nsp6 is 33 kDa in size with 6 putative TMSs (Wolff et al. 2020). nsp3 has a ubiquitin (Ubl1) domain that is believed to modulate RNA exit to the cytoplasm and may interact with the nucleocapsid (N) protein to stabilze the RNA in the cytoplasm, both for translation and for packaging into the viral particles (the virions). There are likely to be additional proteins, possible both viral and host proteins, that are associated with the pore complex, but only these two proteins will be included in TC entry, TC# 1.A.20.1.1. Coronavirus non-structural proteins, Nso3/6, derive from the polyproteins of various coronaviruses, and usually have 200 - 300 aas, often with about 8 TMSs. They have been proteolytically processed from polyproteins of 4000 to 8000 aas. It is not always clear whether coronaviral proteins referred to in the protein databases are the processed or unprocessed products of the polyproteins. Hyperglycemia (high glucose concentrations) potentiates SARS-CoV-2 infection and plays a central role in severe COVID-19 and diabetes comorbidity (Yusuf et al. 2022).

The reaction believed to be catalyzed by the double membrane pore is:

RNA (lumen of the DMV) → RNA (cytoplasm)